asarum oil
Homo sapiens, Comparative Toxicogenomics Database, MeSH C044611

Interactions in context:
- [asarum oil results in increased abundance of Oils, Volatile] inhibits the reaction [Particulate Matter results in decreased expression of CDH1 protein] (PMID 35335934)
- [asarum oil results in increased abundance of Oils, Volatile] inhibits the reaction [Particulate Matter results in increased expression of CDH2 protein] (PMID 35335934)
- [asarum oil results in increased abundance of Oils, Volatile] inhibits the reaction [Particulate Matter results in increased expression of FN1 protein] (PMID 35335934)
- [asarum oil results in increased abundance of Oils, Volatile] inhibits the reaction [Particulate Matter results in increased expression of POSTN mRNA] (PMID 35335934)
- [asarum oil results in increased abundance of Oils, Volatile] inhibits the reaction [Particulate Matter results in increased expression of SNAI1 protein] (PMID 35335934)
- [asarum oil results in increased abundance of Oils, Volatile] inhibits the reaction [Particulate Matter results in increased expression of TGFB1 mRNA] (PMID 35335934)
- [asarum oil results in increased abundance of Oils, Volatile] inhibits the reaction [Particulate Matter results in increased expression of VIM protein] (PMID 35335934)
